Curated chemical-gene interactions, Comparative Toxicogenomics Database
Organism: Mus musculus

The compound binds to protein:
- Aldh1a1, Ass1, Atp5f1a, Atp5me, Bdh1, Ca3, Cox6a1, Cox6b1, Eno1, Fabp1, Ftl1, Gsta1, Gstm1, Mup2, Pebp1, Rgn, Uqcrb (PMID 27464947)

Compound: 5-hydroxythalidomide (MeSH C544471)
